MetaCyc pathway: reductive TCA cycle I

14 reactions in ModelSEED biochemistry, ordered through shared intermediates.

1. rxn00248 | (S)-malate:NAD+ oxidoreductase | NAD + L-Malate <=> NADH + Oxaloacetate + H+ | EC 1.1.1.299, 1.1.1.37; dG'0 5.6 +/- 1.1 kcal/mol (openTECR)
2. rxn00257 | acetyl-CoA:oxaloacetate C-acetyltransferase [(pro-S)-carboxymethyl-forming, ADP-phosphorylating] | ATP + CoA + Citrate <=> ADP + Phosphate + Acetyl-CoA + Oxaloacetate | EC 2.3.3.8; dG'0 -0.1 +/- 0.0 kcal/mol (openTECR)
3. rxn00285 | Succinate:CoA ligase (ADP-forming) | ATP + CoA + Succinate <=> ADP + Phosphate + Succinyl-CoA | EC 6.2.1.5; dG'0 0.8 +/- 0.0 kcal/mol (openTECR)
4. rxn00799 | (S)-malate hydro-lyase (fumarate-forming) | L-Malate <=> H2O + Fumarate | EC 4.2.1.2; dG'0 0.9 +/- 0.1 kcal/mol (openTECR)
5. rxn20745 | FRD | Fumarate + Menaquinols <=> Succinate + Menaquinones | EC 1.3.5.4
6. rxn00974 | citrate hydro-lyase (cis-aconitate-forming) | Citrate <=> H2O + cis-Aconitate | EC 4.2.1.3, 4.2.1.4; dG'0 1.8 +/- 0.1 kcal/mol (openTECR)
7. rxn15280 | isocitrate hydro-lyase (cis-aconitate-forming) | D-threo-Isocitric acid <=> H2O + cis-Aconitate | EC 4.2.1.3; dG'0 0.4 +/- 0.1 kcal/mol (openTECR)
8. rxn15022 | Isocitrate:NADP+ oxidoreductase (decarboxylating) | NADP + D-threo-Isocitric acid <=> NADPH + CO2 + 2-Oxoglutarate | EC 1.1.1.42
9. rxn17399 | 2-oxoglutarate ferredoxin oxidoreductase | CoA + 2-Oxoglutarate + 2 Oxidized-ferredoxins <=> CO2 + H+ + Succinyl-CoA + 2 Reduced-ferredoxins | EC 1.2.7.3
10. rxn41481 | unnamed reaction | Phosphate + AMP + 2 H+ => H2O + ATP + Pyruvate | EC 2.7.9.2; dG'0 -286.3 +/- 1.5 kcal/mol (dGPredictor)
11. rxn00147 | ATP:pyruvate,water phosphotransferase | H2O + ATP + Pyruvate <=> Phosphate + AMP + Phosphoenolpyruvate + 2 H+ | EC 2.7.9.2; dG'0 -2.5 +/- 0.0 kcal/mol (openTECR)
12. rxn20508 | phosphate:oxaloacetate carboxy-lyase (phosphorylating) | Phosphoenolpyruvate + H2CO3 => Phosphate + Oxaloacetate | EC 4.1.1.31; dG'0 -8.3 +/- 1.5 kcal/mol (dGPredictor)
13. rxn20651 | pyruvate oxidoreductase | CoA + Pyruvate + Oxidized-ferredoxins <=> CO2 + Acetyl-CoA + H+ + Reduced-ferredoxins | EC 1.2.7.1
14. rxn45876 | unnamed reaction | CoA + Pyruvate + 2 Oxidized-ferredoxins <=> CO2 + Acetyl-CoA + H+ + 2 Reduced-ferredoxins

Classes: Reductive TCA Cycles; Autotrophic CO2 Fixation; CO2 Fixation; C1 Compound Utilization and Assimilation; Generation of Precursor Metabolite and Energy; Degradation/Utilization/Assimilation

Contains: acetyl-CoA biosynthesis III (from citrate)